CD98hc sustains cellular nutrition, redox homeostasis and nucleotide availability, all key for cell proliferation
CD98hc (SLC3A2) sustains amino acid and nucleotide availability for cell cycle progression. Sara Cano-Crespo, et al. Sci Rep. 2019;9:14065. PMC6773781, F6

CD98hc sustains cellular nutrition, redox homeostasis and nucleotide availability, all key for cell proliferation. CD98hc-xCT is required for the counterbalance of the oxidative stress, thereby avoiding the activation of the eIF2α-mediated integrated stress response pathway. In addition, CD98hc sustains BCAA and AAA availability, mostly mediated via LAT1, although contribution of y+LAT2 cannot be discarded, for general protein synthesis and cell proliferation, as evidenced by the downregulated mTORC1 activity, protein synthesis and proliferation rate in both cellular models CD98hc KO and low 6AA cells. Furthermore, as demonstrated in low 6AA cells, AA availability sustains RRM2 expression, and, as a consequence, has an impact in the reduction of ribonucleotides to the corresponding deoxynucleotides, thereby balancing the cellular nucleotide content. In the same line, CD98hc regulates the cellular nucleotide pool, likely through the regulation of the pentose phosphate pathway flux, which enables cells to progress adequately throughout the cell cycle. The lack of CD98hc triggers a reduction in the glucose uptake and disposal, resulting in repressed glycolysis, which probably underlies the pentose phosphate pathway abrogation and the subsequent DNA replicative stress. Solid lines represent established connexions proposed in this work. Dashed lines represent connexions suggested by the data provided herein and literature.

Text mining of the figure suggests these Homo sapiens genes: MTOR, RPTOR, APP, AAAS, AAA1, ARID4B, RRM2, SLC7A5, LAT, SLC7A11, SLC3A2
